Il9r (MGI:MGI:96564)
Organism: Mus musculus
Type: Gene Ontology causal activity model

Annotated activities:
- Il9r has interleukin-9 receptor activity [genetic interaction: PMID 30082831]
- Il9r acts causally upstream of or within obsolete negative regulation of cysteine-type endopeptidase activity (occurs in neuron; input Bax) [genetic interaction: PMID 18551134]
- Il9r acts causally upstream of or within regulation of peptidyl-tyrosine phosphorylation (input Stat1) [genetic interaction: PMID 30082831]
- Il9r acts causally upstream of or within immunoglobulin mediated immune response [genetic interaction: PMID 30082831]
- Il9r acts causally upstream of or within B cell proliferation [genetic interaction: PMID 30082831]
- Il9r acts causally upstream of or within B cell differentiation [genetic interaction: PMID 30082831]
- Il9r acts causally upstream of or within obsolete negative regulation of cysteine-type endopeptidase activity (occurs in neuron; input Stat1; input Stat3; input Bax) [mutant phenotype: PMID 18551134]
Other statements:
- Il9r (located in cell surface (part of memory B cell)) [direct assay: PMID 30082831]
- Il9r (located in plasma membrane (part of memory B cell)) [direct assay: PMID 30082831]